Type: protein
Organism: Homo sapiens

Curated causal relations that act on it:
- AXIN1 (Axin-1) up-regulates [this protein] by binding; acting in GSK3B/Axin/APC.
  Evidence (PMID 12000790; Homo sapiens): Complex of axin and casein kinase i (cki) induces beta-catenin phosphorylation at a single site: serine 45 (s45).
- FAM83A (Scaffolding CK1 anchoring protein A) up-regulates the quantity of [this protein] by binding.
  Evidence (PMID 29789297; Homo sapiens, HEK-293 cell): We identified members of the FAM83 family of proteins as partners of CK1 in cells. All eight members of the FAM83 family (FAM83A–H) interacted with the α and α-like isoforms of CK1; FAM83A, -B, -E, and -H also interacted with the δ and ε isoforms of CK1. The intrinsic catalytic activity of CK1 is not affected by or required for the association of CK1 with FAM83 proteins. Our findings imply that the DUF1669 domains of FAM83 proteins anchor CK1 α, α-like, δ, and ε isoforms in specific subcellular compartments and potentially mediate their association with substrates.
- FAM83B (Scaffolding CK1 anchoring protein B) up-regulates the quantity of [this protein] by binding.
  Evidence (PMID 29789297; Homo sapiens, HEK-293 cell): We identified members of the FAM83 family of proteins as partners of CK1 in cells. All eight members of the FAM83 family (FAM83A–H) interacted with the α and α-like isoforms of CK1; FAM83A, -B, -E, and -H also interacted with the δ and ε isoforms of CK1. The intrinsic catalytic activity of CK1 is not affected by or required for the association of CK1 with FAM83 proteins. Our findings imply that the DUF1669 domains of FAM83 proteins anchor CK1 α, α-like, δ, and ε isoforms in specific subcellular compartments and potentially mediate their association with substrates.
- FAM83E (Scaffolding CK1 anchoring protein E) up-regulates the quantity of [this protein] by binding.
  Evidence (PMID 29789297; Homo sapiens, HEK-293 cell): We identified members of the FAM83 family of proteins as partners of CK1 in cells. All eight members of the FAM83 family (FAM83A–H) interacted with the α and α-like isoforms of CK1; FAM83A, -B, -E, and -H also interacted with the δ and ε isoforms of CK1. The intrinsic catalytic activity of CK1 is not affected by or required for the association of CK1 with FAM83 proteins. Our findings imply that the DUF1669 domains of FAM83 proteins anchor CK1 α, α-like, δ, and ε isoforms in specific subcellular compartments and potentially mediate their association with substrates.
- FAM83H (Scaffolding CK1 anchoring protein H) up-regulates the quantity of [this protein] by binding.
  Evidence (PMID 29789297; Homo sapiens, HEK-293 cell): We identified members of the FAM83 family of proteins as partners of CK1 in cells. All eight members of the FAM83 family (FAM83A–H) interacted with the α and α-like isoforms of CK1; FAM83A, -B, -E, and -H also interacted with the δ and ε isoforms of CK1. The intrinsic catalytic activity of CK1 is not affected by or required for the association of CK1 with FAM83 proteins. Our findings imply that the DUF1669 domains of FAM83 proteins anchor CK1 α, α-like, δ, and ε isoforms in specific subcellular compartments and potentially mediate their association with substrates.
- GSK3B/Axin/APC (complex: AXIN1, APC, GSK3B) up-regulates [this protein] by binding.
  Evidence (PMID 12000790; Homo sapiens): Complex of axin and casein kinase i (cki) induces beta-catenin phosphorylation at a single site: serine 45 (s45).
- ATM (Serine-protein kinase ATM) up-regulates the activity of [this protein] by phosphorylation.
  Evidence (PMID 22976441; Homo sapiens): These results elucidated the specificity of this in vivo degradation assay, and further implicated that CKIδ-dependent phosphorylation events is the major signaling route through which DNA damage-dependent activation of ATM might control timely turnover of Mdm2 during genotoxic stress. (A) ATM-mediated phosphorylation of CK1δ promotes CK1δ nuclear localization. We further demonstrated that DNA damage-induced activation of ATM directly phosphorylated CKIδ at two well-conserved S/TQ sites, which promotes CKIδ nuclear localization to increase CKIδ-mediated phosphorylation of Mdm2, thereby facilitating subsequent Mdm2 ubiquitination by SCFβ-TRCP.
- PRKCA (Protein kinase C alpha type) up-regulates the activity of [this protein] by phosphorylation at Ser53 (HPQLHIEsKIYKMMQ), Thr176 (ENKNLTGtARYASIN), Ser181 (TGTARYAsINTHLGI).
  Evidence (PMID 31096047; in vitro): In the present study we analyzed the CK1δ kinase domain for phosphorylation sites targeted by PKCα. Several phosphorylation sites were identified in vitro by initially using GST-CK1δ wild type and phosphorylation-site mutant protein fragments originating from the CK1δ kinase domain. Residues S53, T176, and S181 could finally be confirmed as targets for PKCα. Determination of kinetic parameters of full-length wild type and mutant GST-CK1δ-mediated substrate phosphorylation revealed that integrity of residue T176 is crucial for maintaining CK1δ kinase activity.

Regulated entity: CSNK1D
Identifier: P48730
Protein name: Casein kinase I isoform delta